Regulation of CDH11 gene transcription

Organism: Homo sapiens
Source: Reactome R-HSA-9762293; GO: regulation of DNA-templated transcription (GO:0006355)

Part of: Regulation of CDH11 Expression and Function

The CDH11 gene consists of 14 exons, which encode two splice isoforms. Both splicing isoforms are expressed in the heart, brain, placenta, lung and bone, but not in the kidney, skeletal muscle, pancreas and liver (Okazaki et al. 1994; Kawaguchi et al. 1999). Several transcription factors have been shown to directly regulate CDH11 gene transcription, including HOXC8 (Lei et al. 2005; Lei et al. 2006; Li et al. 2014), ILF3 (Zhang et al. 2017), ZEB2 (Nam et al. 2012; Nam et al. 2014), HEYL (Liu et al. 2020), FOXF1 (Black et al. 2018), and BHLHE22 (Ross et al. 2012), and the transcription of CDH11 has also been shown to be influenced by a number of growth factors and hormones, such as FGF2 (Strutz et al. 2002; James et al. 2008), TNF (Wu et al. 2013), TGFB1 (Schneider et al. 2012; Schulte et al. 2013; Hahn et al. 2016; Cheng et al. 2018; Ruan et al. 2019; Doolin et al. 2021; Wilson et al. 2022), TGFB2 (Wecker et al. 2013; Theodossiou et al. 2019), GNRH1 (Peng et al. 2015), PTH (Yao et al. 2014), dexamethasone (Lecanda et al. 2000), progesterone (Chen et al. 1999). CDH11 can also affect TGFB1 signaling, thereby possibly creating a feedback loop (Passanha et al. 2022). Expression of mouse Cdh11 in mouse osteoblast-like cell line (MC3T3-E1) is not affected by osteogenic hormones triiodothyronine (T3) and 1,25-dihydroxyvitamin D3 at either mRNA or protein levels (Leugmayr et al. 2000).
PMID: 18594386, 8163513, 15699330, 22227038, 32463580, 30509494, 22284184, 35197532, 25794160, 29269046, 10933223, 34731044, 16793922, 24003087, 10320525, 24810778, 29642003, 24648356, 24130169, 35416252, 27574697, 30538046, 23916685, 10760957, 23951053, 21990376, 9890746, 29296180, 11967021

Steps, following the curated links (steps without a link are placed after those that make their inputs):

1. ILF3 binds HOXC8
Endogenous human ILF3 (Interleukin enhancer-binding factor 3) forms a complex with endogenous human HOXC8 (Zhang et al. 2017).
Inputs: ILF3 + HOXC8
Outputs: ILF3:HOXC8
Location: nucleoplasm
Where:
  ILF3:HOXC8 = complex of HOXC8, ILF3
PMID: 29296180
Next: step 2

2. ILF3 and HOXC8 bind CDH11 gene promoter
ILF3 (Interleukin enhancer-binding factor 3) binds to two out of four putative ILF3 binding sites in the CDH11 gene promoter, at positions -2982 to -2978, and -2602 to -2598 upstream from the start site. HOXC8 (Homeobox protein Hox-C8) co-occupies the CDH11 promoter with ILF3, and HOXC8 and ILF3 cooperatively promote CDH11 transcription (Zhang et al. 2017). HOXC8 binds to the CDH11 gene promoter at the position -196 to -191, which is one of the three putative HOX protein-binding sequences in the CDH11 promoter (Li et al. 2014). Mouse Hoxc8 was also shown to bind to the mouse Cdh11 gene promoter (Lei et al. 2006) and upregulate mouse Cdh11 gene transcription (Lei et al. 2005, Lei et al. 2006).
Inputs: ILF3:HOXC8 + CDH11 gene
Outputs: ILF3:HOXC8:CDH11 gene
Location: nucleoplasm
Where:
  ILF3:HOXC8:CDH11 gene = complex of ILF3:HOXC8, CDH11 gene
PMID: 16793922, 24810778, 29296180, 15699330
Next: step 9

3. ZEB2 binds SP1
ZEB2 (Zinc finger E-box-binding homeobox 2) forms a complex with the transcription factor SP1 (Nam et al. 2012) and increases the protein stability of SP1 by preventing its proteasome-mediated degradation (Nam et al. 2014).
Inputs: SP1 + ZEB2
Outputs: ZEB2:SP1
Location: nucleoplasm
Where:
  ZEB2:SP1 = complex of SP1, ZEB2
PMID: 24130169, 22227038
Next: step 4

4. ZEB2 and SP1 bind CDH11 gene promoter
ZEB2 (Zinc finger E-box-binding homeobox 2) and SP1 bind to the CDH11 gene promoter, most likely to the region located -191 to -62 nucleotides upstream from the transcription start site. Binding of ZEB2 is dependent on the presence of SP1-binding elements (Nam et al. 2014).
Inputs: ZEB2:SP1 + CDH11 gene
Outputs: ZEB2:SP1:CDH11 gene
Location: nucleoplasm
Where:
  ZEB2:SP1:CDH11 gene = complex of ZEB2:SP1, CDH11 gene
PMID: 24130169
Next: step 9

5. HEYL binds CDH11 gene promoter
HEYL (Hairy/enhancer-of-split related with YRPW motif-like protein), a downstream effector of NOTCH signaling, binds to the promoter of the CDH11 gene (Liu et al. 2020).
Inputs: HEYL + CDH11 gene
Outputs: HEYL:CDH11 gene
Location: nucleoplasm
Where:
  HEYL:CDH11 gene = complex of HEYL, CDH11 gene
PMID: 32463580
Next: step 9

6. HOXC8 binds CDH11 gene promoter
HOXC8 (Homeobox protein Hox-C8) binds to the CDH11 gene promoter at the position -196 to -191, which is one of the three putative HOX protein-binding sequences in the CDH11 promoter (Li et al. 2014). Mouse Hoxc8 was also shown to bind to the mouse Cdh11 gene promoter (Lei et al. 2006) and upregulate mouse Cdh11 gene transcription (Lei et al. 2005, Lei et al. 2006).
Inputs: HOXC8 + CDH11 gene
Outputs: HOXC8:CDH11 gene
Location: nucleoplasm
Where:
  HOXC8:CDH11 gene = complex of HOXC8, CDH11 gene
PMID: 16793922, 24810778, 15699330
Next: step 9

7. FOXF1 binds CDH11 gene promoter
FOXF1 (Forkhead box protein F1) represses expression of CDH11 in both human and mouse fibroblasts. Direct binding of FOXF1 to the CDH11 gene promoter was demonstrated in mouse (Black et al. 2018).
Inputs: CDH11 gene + FOXF1
Outputs: FOXF1:CDH11 gene
Location: nucleoplasm
Where:
  FOXF1:CDH11 gene = complex of CDH11 gene, FOXF1
PMID: 29642003
Next: step 9

8. ILF3 binds CDH11 gene promoter
ILF3 (Interleukin enhancer-binding factor 3) binds to two out of four putative ILF3 binding sites in the CDH11 gene promoter, at positions -2982 to -2978, and -2602 to -2598 upstream from the start site. ILF3 binding directly stimulates CDH11 gene transcription (Zhang et al. 2011).
Inputs: ILF3 + CDH11 gene
Outputs: ILF3:CDH11 gene
Location: nucleoplasm
Where:
  ILF3:CDH11 gene = complex of ILF3, CDH11 gene
PMID: 29296180
Next: step 9

9. CDH11 gene is transcribed into nascent CDH11 mRNA
Transcription of the CDH11 gene is governed by several transcription factors.
ILF3 and HOXC8 transcription factors, stimulate CDH11 transcription both individually and cooperatively, through complex formation (Lei et al. 2005, Lei et al. 2006, Li et al. 2014, Zhang et al. 2017).
ZEB2 stimulates CDH11 transcription in an SP1-dependent manner, which is thought to contribute to epithelial-to-mesenchymal transition (EMT) (Nam et al. 2014).
HEYL directly stimulates CDH11 gene transcription. Both HEYL and CDH11 are frequently overexpressed in gastric cancer, with high HEYL levels correlating with poor prognosis (Liu et al. 2020).
FOXF1 inhibits CDH11 gene transcription in both human and mouse fibroblasts. Direct repression of CDH11 gene transcription by FOXF1 has been demonstrated in mouse cells. FOXF1-mediated repression of CDH11 transcription, accompanied by FOXF1-mediated activation of CDH2 transcription, is thought to inhibit pulmonary fibrosis by preventing CDH2-CDH11 switch in myofibroblasts. FOXF1-mediated repression of CDH11 gene transcription is associated with the appearance of the repressive H3K27Me3 trimethylation mark on nucleosomes associated with the CDH11 gene promoter (Black et al. 2018).
Based on a mouse study, the transcription factor BHLHE22 (also known as BHLHB5) recruits PRDM8, a histone methyltransferase, to the first intron of the CDH11 gene and directly represses CDH11 transcription. The repression of CDH11 expression by BHLHE22 and PRDM8 is important for the proper axon targeting of corticospinal motor neurons (Ross et al. 2012).
During differentiation of human trophoblasts, TGF-beta-1 (TGFB1) positively regulates CDH11 gene transcription through upregulation of the SNA1 (Snail) transcription factor. While SNAI1 binding sites have been identified in the CDH11 promoter, direct binding has not been reported (Cheng et al. 2018). Positive regulation of CDH11 transcription by SNAI1 has also been reported in synovial fibroblasts (Chen et al. 2015; Cheng et al. 2015).
Inputs: CDH11 gene
Outputs: CDH11 nascent mRNA
Location: nucleoplasm
Positive regulators: HOXC8:CDH11 gene (active unit: HOXC8) | SNAI1 | HEYL:CDH11 gene (active unit: HEYL) | ZEB2:SP1:CDH11 gene (active unit: ZEB2:SP1) | ILF3:HOXC8:CDH11 gene (active unit: ILF3:HOXC8) | ILF3:CDH11 gene (active unit: ILF3)
Inhibitors (-): PRDM8:BHLHE22 homodimer:CDH11 gene (active unit: BHLHB5 homodimer, PRDM8) | FOXF1:CDH11 gene (active unit: FOXF1)
Where:
  PRDM8:BHLHE22 homodimer:CDH11 gene = complex of PRDM8, BHLHE22 homodimer:CDH11 gene
  BHLHE22 homodimer:CDH11 gene = complex of BHLHB5 homodimer, CDH11 gene
  BHLHB5 homodimer = complex of 2 BHLHE22
PMID: 16793922, 24810778, 29642003, 25303734, 24130169, 29296180, 29269046, 32463580, 15699330, 22284184

10. CDH11 nascent mRNA is spliced into the variant splicing isoform
The CDH11 variant transcript consists of 14 exons. Compared to the canonical transcript, an extra exon of 179 nucleotides is spliced in between the canonical transcript's exons 12 and 13. This additional exon introduces a frameshift into the coding sequence of the CDH11 transmembrane domain, resulting in a shorter protein. Compared to the canonical CDH11 isoform, the variant CDH11 isoform lacks one third of the transmembrane domain and the entire cytoplasmic domain (Okazaki et al. 1994, Kawaguchi et al. 1999). Since the 3' UTR of the variant transcript remains identical to the 3' UTR of the canonical transcript, it can be assumed that CDH11-targeting miRNAs act against both splicing isoforms.
Inputs: CDH11 nascent mRNA [nucleoplasm]
Outputs: CDH11 variant mRNA [cytosol]
PMID: 10320525, 8163513
Leads on, in another pathway, to: CDH11 variant mRNA is translated to CDH11 variant protein isoform (in Regulation of CDH11 mRNA translation by microRNAs); miR-451a binds CDH11 mRNA (in Regulation of CDH11 mRNA translation by microRNAs)

11. CDH11 nascent mRNA is spliced into the canonical splicing isoform
The canonical CDH11 transcript (CDH11-1) consists of 13 exons that give a 2391 nucleotide long open reading frame that encodes a protein of 796 amino acids (Okazaki et al. 1994, Kawaguchi et al. 1999).
Inputs: CDH11 nascent mRNA [nucleoplasm]
Outputs: CDH11 canonical mRNA [cytosol]
PMID: 10320525, 8163513
Leads on, in another pathway, to: miR-451a binds CDH11 mRNA (in Regulation of CDH11 mRNA translation by microRNAs); CDH11 canonical mRNA is translated into CDH11 canonical protein isoform (in Regulation of CDH11 mRNA translation by microRNAs)

12. BHLHE22 homodimerizes
Based on a mouse study, BHLHE22 (also known as BHLHB5), a member of the basic helix-loop-helix (bHLH) family of transcription factors, forms a homodimer (Ross et al. 2012). Based on a UniProt alignment, human and mouse BHLHE22 amino acid sequences are 85% identical.
Inputs: 2 BHLHE22
Outputs: BHLHB5 homodimer
Location: nucleoplasm
PMID: 22284184
Next: step 13

13. BHLHE22 homodimer binds intron 1 of CDH11 gene
Based on a mouse study, the homodimer of BHLHE22 (also known as BHLHB5) binds to the consensus BHLHE22-binding element CATATGNTNT in the first intron of the CDH11 gene (Ross et al. 2012). A Reactome curator-conducted analysis of the human CDH11 gene identified several BHLHE22-binding elements in intron 1 of CDH11, of which some are conserved between human and mouse.
Inputs: BHLHB5 homodimer + CDH11 gene
Outputs: BHLHE22 homodimer:CDH11 gene
Location: nucleoplasm
PMID: 22284184
Next: step 14

14. BHLHE22 recruits PRDM8 to intron 1 of CDH11 gene
Based on a mouse study, BHLHE22 (also known as BHLHB5) recruits histone methyltransferase PRDM8 to the first intron of the CDH11 gene. Binding of BHLHE22 to the consensus element(s) in the CDH11 intron 1 precedes the binding of PRDM8 (Ross et al. 2012).
Inputs: PRDM8 + BHLHE22 homodimer:CDH11 gene
Outputs: PRDM8:BHLHE22 homodimer:CDH11 gene
Location: nucleoplasm
PMID: 22284184

Genes (10): BHLHE22, CDH11, FOXF1, HEYL, HOXC8, ILF3, PRDM8, SNAI1, SP1, ZEB2